Ortholog: mannuronan synthase
KEGG ortholog K19291
Symbol: alg44
EC: 2.4.1.33

Reactions catalysed:
- GDP-D-mannuronate + (beta-D-Mannuronate)n <=> (beta-D-Mannuronate)n + GDP (R08692)

Pathways:
- Fructose and mannose metabolism (map00051)
- Exopolysaccharide biosynthesis (map00543)
- Metabolic pathways (map01100)
- Biofilm formation - Pseudomonas aeruginosa (map02025)

Functional classification:
- Enzymes > 2. Transferases > 2.4  Glycosyltransferases > 2.4.1  Hexosyltransferases > 2.4.1.33  mannuronan synthase

Genes in model organisms:
- Pseudomonas aeruginosa PAO1: alg44

Cross-references:
- COG: COG5581

References:
- Maharaj R et al. Sequence of the alg8 and alg44 genes involved in the synthesis of alginate by Pseudomonas aeruginosa. Gene 136:267-9 (1993) PMID:8294014
- Remminghorst U and Rehm BH. Alg44, a unique protein required for alginate biosynthesis in Pseudomonas aeruginosa. FEBS Lett 580:3883-8 (2006) doi:10.1016/j.febslet.2006.05.077
